4-hydroxylamino-2,6-dinitrotoluene + UDP-alpha-D-glucose = 4-hydroxylamino-2,6-dinitrotoluene-O-beta-D-glucoside + UDP + H(+)
Rhea reaction RHEA:80479

Participants:
- 4-hydroxylamino-2,6-dinitrotoluene: CHEBI:20408; formula C7H7N3O5, charge 0; SMILES Cc1c([N+](=O)[O-])cc(NO)cc1[N+](=O)[O-]
- UDP-alpha-D-glucose [UDP-α-D-glucose(2−)]: CHEBI:58885; formula C15H22N2O17P2, charge -2; SMILES O=c1ccn([C@@H]2O[C@H](COP(=O)([O-])OP(=O)([O-])O[C@H]3O[C@H](CO)[C@@H](O)[C@H](O)[C@H]3O)[C@@H](O)[C@H]2O)c(=O)[nH]1
- 4-hydroxylamino-2,6-dinitrotoluene-O-beta-D-glucoside [4-hydroxylamino-2,6-dinitrotoluene-O-β-D-glucoside]: CHEBI:231522; formula C13H17N3O10, charge 0; SMILES Cc1c([N+](=O)[O-])cc(NO[C@@H]2O[C@H](CO)[C@@H](O)[C@H](O)[C@H]2O)cc1[N+](=O)[O-]
- UDP [UDP(3−)]: CHEBI:58223; formula C9H11N2O12P2, charge -3; SMILES O=c1ccn([C@@H]2O[C@H](COP(=O)([O-])OP(=O)([O-])[O-])[C@@H](O)[C@H]2O)c(=O)[nH]1
- H(+) [hydron]: CHEBI:15378; formula H, charge 1; SMILES [H+]
Reaction SMILES (left to right): CC1=C([N+](=O)[O-])C=C(NO)C=C1[N+](=O)[O-].O=C1C=CN([C@@H]2O[C@H](COP(=O)([O-])OP(=O)([O-])O[C@H]3O[C@H](CO)[C@@H](O)[C@H](O)[C@H]3O)[C@@H](O)[C@H]2O)C(=O)N1>>CC1=C([N+](=O)[O-])C=C(NO[C@@H]2O[C@H](CO)[C@@H](O)[C@H](O)[C@H]2O)C=C1[N+](=O)[O-].O=C1C=CN([C@@H]2O[C@H](COP(=O)([O-])OP(=O)([O-])[O-])[C@@H](O)[C@H]2O)C(=O)N1.[H+]
Status: approved, chemically balanced.
Cross-references: MetaCyc RXN-9748

Literature: PMID:18702669
